sptl-1, Protein SPTL-1 (Caenorhabditis elegans)
===============================================

Lipid-related gene in the LIPID MAPS Proteome Database (LMP007848). Gene ID 173389. UniProt P91079.

Synonyms: CELE_C23H3.4
Alternate names: Protein SPTL-1
EC Number: 2.3.1.50
Catalytic Activity: Palmitoyl-CoA + L-serine = CoA + 3-dehydro-D- sphinganine + CO(2).
Cofactor: Name=pyridoxal 5'-phosphate; Xref=ChEBI:CHEBI:597326; Evidence={ECO:0000250};
Function: Component of the serine palmitoyltransferase (SPT) that catalyzes the first committed step in sphingolipid biosynthesis, which is the condensation of an acyl-CoA species and L-serine. The catalytic core is composed of a heterodimer of sptl-1 and sptl-2 or sptl-1 and sptl-3 (By similarity). Required for the specification of abicobasal polarity and development of the gut lumen. {ECO:0000250, ECO:0000269 PubMed:21926990}.
Pathway: Lipid metabolism; sphingolipid metabolism.
Similarity: Belongs to the class-II pyridoxal-phosphate-dependent aminotransferase family. {ECO:0000305}.
Subunit: Heterodimer of sptl-1/sptl-2 or sptl-1/sptl-3. {ECO:0000250}.
KEGG pathways: Metabolic pathways; Sphingolipid metabolism
Reactome pathways: Sphingolipid de novo biosynthesis; Sphingolipid metabolism
GO function: pyridoxal phosphate binding (IEA); serine C-palmitoyltransferase activity (IEA)
GO process: biosynthetic process (IEA); establishment or maintenance of epithelial cell apical/basal polarity (IMP); sphingolipid metabolic process (IEA)
Domains: Aminotransferase, class I/classII; Pyridoxal phosphate-dependent transferase; Pyridoxal phosphate-dependent transferase, major region, subdomain 1